Reactions recorded in ECMDB (Escherichia coli K-12 MG1655)

4-Hydroxy-L-threonine + Adenosine triphosphate => Hydrogen ion + O-Phospho-4-hydroxy-L-threonine + ADP; enzyme: homoserkin-cplx
L-Homoserine + Succinyl-CoA => O-Succinyl-L-homoserine + Coenzyme A; enzyme: homsuctran-cplx
Propionyl-CoA + Water + Glyoxylic acid <=> 2-hydroxyglutarate + Hydrogen ion + Coenzyme A; enzyme: hydglutsyn-monomer
Pyrophosphate + Inosinic acid <= Phosphoribosyl pyrophosphate + Hypoxanthine; enzyme: gpt-cplx
Pyrophosphate + Inosinic acid <= Phosphoribosyl pyrophosphate + Hypoxanthine; enzyme: cplx0-7685
Water + Pyrophosphate => Hydrogen ion + Phosphate; enzyme: cplx0-243
Inosine + Adenosine triphosphate => Hydrogen ion + Inosinic acid + ADP; enzyme: cplx0-322
Isocitric acid + NADP => NADPH + Oxoglutaric acid + Carbon dioxide; enzyme: isocithase-cplx
Isopentenyl pyrophosphate + NAD(P)+ + Water <= 1-Hydroxy-2-methyl-2-butenyl 4-diphosphate + NAD(P)H + Hydrogen ion; enzyme: cplx0-7564
NAD(P)+ + Dimethylallylpyrophosphate + Water <= NAD(P)H + Hydrogen ion + 1-Hydroxy-2-methyl-2-butenyl 4-diphosphate; enzyme: cplx0-7564
3-Deoxy-D-manno-octulosonate 8-phosphate + Water => 3-Deoxy-D-manno-octulosonate + Phosphate; enzyme: kdo-8pphosphat-cplx
D-Arabinose 5-phosphate + Water + Phosphoenolpyruvic acid => 3-Deoxy-D-manno-octulosonate 8-phosphate + Phosphate; enzyme: kdo-8psynth-cplx
2-Keto-3-deoxy-6-phosphogluconic acid => D-Glyceraldehyde 3-phosphate + Pyruvic acid; enzyme: kdpgaldol-4oh2oxoglutaraldol-cplx
a 2,3,4-saturated fatty acyl CoA + Acetyl-CoA <= a 3-oxoacyl-CoA + Coenzyme A; enzyme: cplx0-1667
a 2,3,4-saturated fatty acyl CoA + Acetyl-CoA <= a 3-oxoacyl-CoA + Coenzyme A; enzyme: fada-cplx
2-Ketobutyric acid + Coenzyme A => Propionyl-CoA + Formic acid; enzyme: pyruvformly-cplx
2-Ketobutyric acid + Coenzyme A => Propionyl-CoA + Formic acid; enzyme: ketobutformly-monomer
Fructose 6-phosphate + L-Glutamine => Glucosamine 6-phosphate + L-Glutamate; enzyme: l-gln-fruct-6-p-aminotrans-cplx
Adenosine triphosphate + Water + Adenosylcobalamin => Adenosylcobalamin + ADP + Hydrogen ion + Phosphate (PMID 21988831); enzyme: b1711 and b1709 and b0158
Adenosine triphosphate + Water + Cob(I)alamin => ADP + Cob(I)alamin + Hydrogen ion + Phosphate (PMID 21988831); enzyme: b1711 and b1709 and b0158
Adenosine triphosphate + Water + Cobinamide => ADP + Cobinamide + Hydrogen ion + Phosphate (PMID 21988831); enzyme: b1711 and b1709 and b0158
Hydrogen ion + NADH + Lactaldehyde <=> NAD + Propylene glycol; enzyme: lactaldreduct-cplx
L-Cysteine + Water => Pyruvic acid + Ammonia + Hydrogen sulfide + Hydrogen ion; enzyme: acserlyb-cplx
L-Cysteine + Water => Pyruvic acid + Ammonia + Hydrogen sulfide + Hydrogen ion; enzyme: acserlya-cplx
L-Cysteine + Water => Pyruvic acid + Ammonia + Hydrogen sulfide + Hydrogen ion; enzyme: cystathionine-beta-lyase-cplx
L-Cysteine + Water => Pyruvic acid + Ammonia + Hydrogen sulfide + Hydrogen ion; enzyme: tryptophan-cplx
L-Tryptophan + Water <=> Hydrogen ion + Indole + Pyruvic acid + Ammonia; enzyme: tryptophan-cplx
5-amino-6-(D-ribitylamino)uracil + 3,4-Dihydroxy-2-butanone-4-P => Hydrogen ion + 6,7-Dimethyl-8-(1-D-ribityl)lumazine + Phosphate + Water; enzyme: lumazinesyn-cplx
Hydrogen ion + L-Lysine => Carbon dioxide + Cadaverine; enzyme: ldc2-cplx
Hydrogen ion + L-Lysine => Carbon dioxide + Cadaverine; enzyme: lysdecarbox-cplx
L-xylulose + Adenosine triphosphate => Hydrogen ion + L-Xylulose 5-phosphate + ADP; enzyme: lyxk-cplx
L-Malic acid + Oxygen <=> Oxalacetic acid + Hydrogen peroxide; enzyme: malox-monomer
D-Mannose + Adenosine triphosphate => Hydrogen ion + Mannose 6-phosphate + ADP; enzyme: mannkin-monomer
D-Mannose <=> D-fructose; enzyme: cplx0-7683
Dihydroxyacetone phosphate => Pyruvaldehyde + Phosphate; enzyme: methglysyn-cplx
Methylisocitric acid => Succinic acid + Pyruvic acid; enzyme: cplx0-1021
R-Methylmalonyl-CoA <=> (S)-Methylmalonyl-CoA; enzyme: methylmalonyl-coa-epim-monomer
R-Methylmalonyl-CoA <=> Succinyl-CoA; enzyme: cplx0-7741
L-Glutamate + Acetyl-CoA <=> Hydrogen ion + N-acetyl-L-glutamate + Coenzyme A; enzyme: n-acetyltransfer-cplx
NAD + Adenosine triphosphate => Hydrogen ion + NADP + ADP; enzyme: cplx0-682
Adenosine triphosphate + Nicotinic acid adenine dinucleotide + L-Glutamine + Water => Hydrogen ion + Adenosine monophosphate + Pyrophosphate + NAD + L-Glutamate; enzyme: nad-synth-cplx
Adenosine triphosphate + Nicotinic acid adenine dinucleotide + Ammonia => Adenosine monophosphate + Pyrophosphate + NAD; enzyme: nad-synth-cplx
Water + NAD <=> Hydrogen ion + Adenosine diphosphate ribose + Niacinamide; enzyme: nadnucleosid-monomer
Reduced riboflavin + NADP <= Hydrogen ion + Riboflavin + NADPH; enzyme: cplx0-7841
Water + N-Acetyl-D-Glucosamine 6-Phosphate => Glucosamine 6-phosphate + Acetic acid; enzyme: nag6pdeacet-cplx
Nicotinamide ribotide + Water => Hydrogen ion + Nicotinamide ribotide + Ammonia; enzyme: cplxecoli-7943
Water + Nicotinamide ribotide <=> Hydrogen ion + D-Ribose-5-phosphate + Niacinamide; enzyme: nmnnucleosid-monomer
a nucleoside diphosphate + Water => a nucleoside monophosphate + Phosphate + Hydrogen ion; enzyme: eg12298-monomer
L-Cysteine + O-Succinyl-L-homoserine => Hydrogen ion + Succinic acid + L-Cystathionine; enzyme: o-succhomoserlyase-cplx
2-Octaprenyl-3-methyl-6-methoxy-1,4-benzoquinol + Oxygen + a reduced electron acceptor => 2-octaprenyl-3-methyl-5-hydroxy-6-methoxy-1,4-benzoquinone + Water + an oxidized electron acceptor; enzyme: octaprenyl-methyl-methoxy-benzoq-oh-mon
NAD + a (3S)-3-hydroxyacyl-CoA => NADH + a 3-oxoacyl-CoA + Hydrogen ion; enzyme: cplx0-1666
Adenosine triphosphate + 4-Amino-5-hydroxymethyl-2-methylpyrimidine <=> Hydrogen ion + ADP + 4-Amino-2-methyl-5-phosphomethylpyrimidine; enzyme: hmp-p-kin-cplx
Adenosine triphosphate + 4-Amino-5-hydroxymethyl-2-methylpyrimidine <=> Hydrogen ion + ADP + 4-Amino-2-methyl-5-phosphomethylpyrimidine; enzyme: pdxk-cplx
Adenosine triphosphate + Pyridoxamine <=> Hydrogen ion + ADP + Pyridoxamine 5'-phosphate; enzyme: pdxk-cplx
Hydrogen ion + Ornithine => Carbon dioxide + Putrescine; enzyme: orndecarboxdeg-cplx
Hydrogen ion + Ornithine => Carbon dioxide + Putrescine; enzyme: orndecarbox-bio-cplx
Hydrogen ion + Orotidylic acid => Carbon dioxide + Uridine 5'-monophosphate; enzyme: orotpdecarb-cplx
Hydrogen ion + 4-Phosphopantothenoylcysteine => Pantetheine 4'-phosphate + Carbon dioxide; enzyme: cplx0-341
beta-Alanine + (R)-Pantoate + Adenosine triphosphate => Hydrogen ion + Pantothenic acid + Pyrophosphate + Adenosine monophosphate; enzyme: pantoate-beta-alanine-lig-cplx
Pantothenic acid + Adenosine triphosphate => Hydrogen ion + D-4'-Phosphopantothenate + ADP; enzyme: pantothenate-kin-cplx